E3 ubiquitin ligase: mib1
Species: Caenorhabditis elegans
Database: UbiBrowser, known E3 ligase substrates
Description: E3 family: RING

Substrates (2):
- lin12: PMID 29531012
- glp1: PMID 29531012
